Organism: Chlamydia caviae (strain ATCC VR-813 / DSM 19441 / 03DC25 / GPIC) (Chlamydophila caviae)

Sub-pathway: phosphatidylethanolamine from CDP-diacylglycerol
Step 2 of 2: Phosphatidylserine decarboxylase proenzyme, gene psd (CCA_00927), UniProt Q821L3, EC 4.1.1.65
  a 1,2-diacyl-sn-glycero-3-phospho-L-serine + H(+) = a 1,2-diacyl-sn-glycero-3-phosphoethanolamine + CO2 [RHEA:20828]
  Cofactors: pyruvate
  Location: Cell membrane; Peripheral membrane protein
  Function: Catalyzes the formation of phosphatidylethanolamine (PtdEtn) from phosphatidylserine (PtdSer).
  Evidence for the pathway: by sequence model

Pathway: phosphatidylethanolamine biosynthesis (phospholipid metabolism) in Chlamydia caviae (strain ATCC VR-813 / DSM 19441 / 03DC25 / GPIC) (Chlamydophila caviae).
